(S)-3-Hydroxy-3-methyl-glutaryl-CoA = Acetyl-CoA + Acetoacetic acid ( Valine,Leucine and Isoleucine degradation )

Organism: Homo sapiens
Source: INOH (Pathway Commons 12) MI0021699

Steps:

Step 1. Lyase process
Inputs: (S)-3-Hydroxy-3-methyl-glutaryl-CoA
Outputs: Acetyl-CoA + Acetoacetic acid
Reversible.
Compartment: cell
Catalysed by: HMGCL
Where:
  (S)-3-Hydroxy-3-methyl-glutaryl-CoA = (3S)-3-hydroxy-3-methylglutaryl-CoA
Follows, from another pathway: Succinyl-CoA + Acetoacetic acid = Succinic acid + Acetoacetyl-CoA ( Valine,Leucine and Isoleucine degradation )

Genes (1): HMGCL